# thermolysin
EC 3.4.24.27
Class: Hydrolases > Acting on peptide bonds (peptidases) > Metalloendopeptidases
Also called: Bacillus thermoproteolyticus neutral proteinase; thermoase; thermoase Y10; TLN

## Reaction
- Preferential cleavage: !Leu > !Phe

## Comment
- A thermostable extracellular metalloendopeptidase containing four calcium ions. Enzymes that may be species variants of thermolysin are reported from Micrococcus caseolyticus [4] and Aspergillus oryzae [5]. Type example of peptidase family M4. Closely related but distinct enzymes are aeromonolysin, pseudolysin, bacillolysin, aureolysin and mycolysin

## Orthologs
- thermolysin (npr, K08603)

## History
- EC 3.4.24.27 created 1972 as EC 3.4.24.4, part transferred 1992 to EC 3.4.24.27

## References
- Ohta Y et al. Thermostable protease from thermophilic bacteria. I. Thermostability, physiocochemical properties, and amino acid composition. J Biol Chem 241:5919-25 (1966) PMID:5954368
- Morihara K et al. Comparison of the specificities of various neutral proteinases from microorganisms. Arch Biochem Biophys 123:572-88 (1968) PMID:4967801
- Latt SA et al. Thermolysin: a zinc metalloenzyme. Biochem Biophys Res Commun 37:333-9 (1969) PMID:5823940
- Desmazeaud MJ and Hermier JH. [Specificity of the nuclear protease produced by Micrococcus caseolyticus] Eur J Biochem 19:51-5 (1971) PMID:5551628
- Morihara K and Tsuzuki H. Comparative study of various neutral proteinases from microorganisms: specificity with oligopeptides. Arch Biochem Biophys 146:291-6 (1971) PMID:5004124
- Titani K et al. Amino-acid sequence of thermolysin. Nat New Biol 238:35-7 (1972) PMID:18663848
- Matthews B. W. Structural basis of the action of thermolysin and related zinc peptidases. Acc Chem Res 21:333-340 (1988)
